PRM9 (SGD:S000000078)
Organism: Saccharomyces cerevisiae S288C
Type: Gene Ontology causal activity model

Annotated activities:
- PRM9 has no recorded biological process [no data found: GO_REF:0000015]
- PRM9 has no recorded molecular function [no data found: GO_REF:0000015]
Other statements:
- PRM9 (located in endoplasmic reticulum) [physical interaction: PMID 12925749]
- PRM9 (located in plasma membrane) [direct assay: PMID 12101299]